RAD51-AS1 (Homo sapiens): relations recorded in Comparative Toxicogenomics Database
This database curates links between chemicals and genes. Its gene-to-gene pairs are inferred by rule, often only because both genes are linked to the same chemical, so the cited papers may not show a direct effect.

RAD51-AS1 has its expression controlled by INS [PMID 28628672].
RAD51-AS1 is affected by 3-isobutyl-1-methyl-7H-xanthine [PMID 28628672]; 4,4'-sulfonyldiphenol [PMID 28628672]; N,N-diethyl-m-toluamide [PMID 28991164]; N-Nitrosopyrrolidine [PMID 32234424]; bisphenol F [PMID 28628672]; cisplatin [PMID 27392435]; dexamethasone [PMID 28628672]; fipronil [PMID 28991164]; indometacin [PMID 28628672]; tris(2-butoxyethyl) phosphate [PMID 29024780]; valproic acid [PMID 26272509].